PPAR (peroxisome proliferator-activated receptor) signaling pathway enriched of differentially expressed genes (DEGs) in the jejunum of broiler chickens
Exploring Differential Transcriptome between Jejunal and Cecal Tissue of Broiler Chickens. Micol Bertocchi, et al. Animals (Basel). 2019 May;9(5):221. PMC6562892, F2

PPAR (peroxisome proliferator-activated receptor) signaling pathway enriched of differentially expressed genes (DEGs) in the jejunum of broiler chickens. The PPAR signaling pathway as the DAVID (Database for Annotation, Visualization and Integrated Discovery) functional annotation significantly enriched DEG is visualized by the Kyoto Encyclopedia of Genes and Genomes (KEGG) [] pathway mapper. Genes over-expressed in the jejunum are shown in a yellow color. CD36: CD36 molecule; ACADL: acyl-CoA dehydrogenase long chain; ACSL: acyl-CoA synthetase long-chain family member (ACSL3, ACSL4, ACSL5); APOA1: apolipoprotein A-1; AQP7: aquaporin 7; EHHADH: bi-enzyme enoyl-CoA hydratase/3-hydroxy acyl CoA dehydrogenase; FABP: fatty-acid binding protein (FABP1, FABP2, FABP5, FABP6); GK: glycerol kinase; LPL: lipoprotein lipase; PPARα: peroxisome proliferator-activated receptor alpha; PCK1: phosphoenolpyruvate carboxykinase 1; SCL27A1/4: solute carrier family 27 (fatty-acid transporter), member 1, member 4; SCP2: solute carrier protein 2.

Candidate Homo sapiens genes, from OCR of the figure and alias matching: CD36, APOA1, SLC27A4, PLTP, SLC27A1, LPL, EHHADH, SCP2, CPT2, ACADL, UCP1, UBC, PCK1, ILK
